MNXR101244: HMR 1516

Reaction: H(+) (MNXM1) + 5alpha-cholesta-7,24-dien-3beta-ol (MNXM730468) + O2 (MNXM735438) + NADPH (MNXM738702) = NADP(+) (MNXM5) + 7-dehydrodesmosterol (MNXM941) + 2 H2O (WATER)
Mass and charge balanced.
Compounds:
- H(+) (MNXM1; mnx:PROTON), H, charge 1, SMILES [H+]
- 5alpha-cholesta-7,24-dien-3beta-ol (MNXM730468; chebi:16290), C27H44O, charge 0, SMILES CC(C)=CCC[C@@H](C)[C@H]1CC[C@H]2C3=CC[C@H]4C[C@@H](O)CC[C@]4(C)[C@H]3CC[C@]12C
- O2 (MNXM735438; chebi:15379), O2, charge 0, SMILES O=O
- NADPH (MNXM738702; chebi:57783), C21H26N7O17P3, charge -4, SMILES NC(=O)C1=CN([C@@H]2O[C@H](COP(=O)([O-])OP(=O)([O-])OC[C@H]3O[C@@H](N4C=NC5=C4N=CN=C5N)[C@H](OP(=O)([O-])[O-])[C@@H]3O)[C@@H](O)[C@H]2O)C=CC1
- NADP(+) (MNXM5; chebi:58349), C21H25N7O17P3, charge -3, SMILES NC(=O)C1=CC=C[N+]([C@@H]2O[C@H](COP(=O)([O-])OP(=O)([O-])OC[C@H]3O[C@@H](N4C=NC5=C4N=CN=C5N)[C@H](OP(=O)([O-])[O-])[C@@H]3O)[C@@H](O)[C@H]2O)=C1
- 7-dehydrodesmosterol (MNXM941; chebi:27910), C27H42O, charge 0, SMILES CC(C)=CCC[C@@H](C)[C@H]1CC[C@H]2C3=CC=C4C[C@@H](O)CC[C@]4(C)[C@H]3CC[C@]12C
- H2O (WATER; mnx:WATER), H2O, charge 0, SMILES [H]O[H]
EC numbers: 1.14.21.6 (Transferred entry: 1.14.19.20)

The same reaction in each source database:
- BiGG HMR_1516 (HMR 1516): 2 H2O H2O + Nicotinamide adenine dinucleotide phosphate + 7-Dehydrodesmosterol = H+ + Nicotinamide adenine dinucleotide phosphate - reduced + O2 O2 + 5alpha-Cholesta-7,24-dien-3beta-ol
- BiGG LSTO1r (Lathosterol oxidase): 2 H2O H2O + Nicotinamide adenine dinucleotide phosphate + 7-Dehydrodesmosterol = H+ + Nicotinamide adenine dinucleotide phosphate - reduced + O2 O2 + 5alpha-Cholesta-7,24-dien-3beta-ol
- Rhea 34003: 5alpha-cholesta-7,24-dien-3beta-ol + NADPH + O2 + H(+) = 7-dehydrodesmosterol + NADP(+) + 2 H2O
- ModelSEED rxn37501 (RXN66-26.c.metaexp.NADP_NADPH): NADPH + O2 + H+ + 5alpha-Cholesta-7,24-dien-3beta-ol = 2 H2O + NADP + 7-Dehydrodesmosterol
- ModelSEED rxn37503 (RXN66-26.r.metaexp.NADP_NADPH): NADPH + O2 + H+ + 5alpha-Cholesta-7,24-dien-3beta-ol = 2 H2O + NADP + 7-Dehydrodesmosterol
- VMH HMR_1516: O2 + h + Nicotinamide adenine dinucleotide phosphate - reduced + 5alpha-cholesta-7,24-dien-3beta-ol => 2 Water + Nicotinamide adenine dinucleotide phosphate + 7-dehydrodesmosterol
- VMH LSTO1r: O2 + h + Nicotinamide adenine dinucleotide phosphate - reduced + 5alpha-cholesta-7,24-dien-3beta-ol => 2 Water + Nicotinamide adenine dinucleotide phosphate + 7-dehydrodesmosterol
